RHEA:50832: (7Z,10Z,13Z,16Z,19Z)-docosapentaenoate + O2 = 17-hydroperoxy-(7Z,10Z,13Z,15E,19Z)-docosapentaenoate

Left side:
- (7Z,10Z,13Z,16Z,19Z)-docosapentaenoate: CHEBI:77224; formula C22H33O2, charge -1; SMILES CC/C=C\C/C=C\C/C=C\C/C=C\C/C=C\CCCCCC(=O)[O-]
- O2 [dioxygen]: CHEBI:15379; formula O2, charge 0; SMILES O=O
Right side:
- 17-hydroperoxy-(7Z,10Z,13Z,15E,19Z)-docosapentaenoate [(7Z,10Z,13Z,15E,19Z)-17-hydroperoxydocosapentaenoate]: CHEBI:133797; formula C22H33O4, charge -1; SMILES CC/C=C\CC(/C=C/C=C\C/C=C\C/C=C\CCCCCC(=O)[O-])OO
Reaction SMILES (left to right): CC/C=C\C/C=C\C/C=C\C/C=C\C/C=C\CCCCCC(=O)[O-].O=O>>CC/C=C\CC(/C=C/C=C\C/C=C\C/C=C\CCCCCC(=O)[O-])OO
Status: approved, chemically balanced.
Cross-references: Reactome R-HSA-9027607.4

Enzymes curated in Swiss-Prot (1 proteins, 1 organisms):
- Glycine max (Soybean) (Glycine hispida): LOX1.1, Seed linoleate 13S-lipoxygenase-1 (P08170; physiological direction left-to-right; experimental; PMID:19324874)

Literature: PMID:19324874
